Pathway figure: Central retinal vein occlusion in the setting of fibroblast growth factor receptor inhibition
Paper: Central retinal vein occlusion in the setting of fibroblast growth factor receptor inhibition. William Foulsham, et al. Am J Ophthalmol Case Rep. 2022 Sep;27:101657. PMC9284313, F2

Caption: Key components of the Ras-Raf-MEK-ERK signaling pathway.
